Reaction: D-Aldose [side 1] + alpha-D-Aldosyl beta-D-fructoside [side 1] = D-Aldose [side 2] + alpha-D-Aldosyl beta-D-fructoside [side 2]
Mass and charge balanced. Transport between compartments.
Compounds:
- D-Aldose (MNXM48382; keggC:C00737), C6H12O6, charge 0, SMILES OC[C@H]1OC(O)C(O)C(O)C1O
- alpha-D-Aldosyl beta-D-fructoside (MNXM740298; keggC:C04219), C12H22O11, charge 0, SMILES OC[C@H]1O[C@H](O[C@]2(CO)O[C@H](CO)[C@@H](O)[C@@H]2O)C(O)C(O)C1O

The same reaction in each source database:
- KEGG: alpha-D-Aldosyl beta-D-fructoside [inside] + D-Aldose [inside] <=> D-Aldose [outside] + alpha-D-Aldosyl beta-D-fructoside [outside]

Names: alpha-D-aldosyl-beta-D-fructoside:aldose 1-beta-D-fructosyltransferase; aldose beta-D-fructosyltransferase
EC numbers: 2.4.1.162 (aldose beta-D-fructosyltransferase)
Source identifiers: KEGG R04422#1
MetaNetX MNXR108880
